Pathway figure: New Insights into the Clinical Implications of Yes-Associated Protein in Lung Cancer: Roles in Drug Resistance, Tumor Immunity, Autophagy, and Organoid Development
Paper: New Insights into the Clinical Implications of Yes-Associated Protein in Lung Cancer: Roles in Drug Resistance, Tumor Immunity, Autophagy, and Organoid Development. Geon Yoo, et al. Cancers (Basel). 2021 Jun;13(12):3069. PMC8234989, F1
Text mining of the figure suggests these Homo sapiens genes: MST1, SAV1, LATS1, CTCF, AXL, VIM, MYC, CDK1, CCND1, RHO
Text mining of the figure suggests these Mus musculus genes: Mst1, Sav1, Lats1, Ad, Ctcf, Axl, Vim, Myc, Cdk1, Ccnd1, Rho

Caption: Core components and interacting signals of the Hippo/YAP signaling pathway in cancer. In the canonical Hippo pathway, Mst1/2 and Sav1 activate Lats1/2 and Mob1, which in turn phosphorylate YAP/TAZ. Then, phosphorylated YAP and TAZ are sequestered in the cytoplasm and degraded by proteasomes. Nuclear YAP/TAZ and TEAD complexes induce the transcription of multiple genes that regulate cell propagation and programmed cell death. Several growth factors, G-protein coupled receptors, and mechanical stimuli regulate the activation of YAP/TAZ.
